MNXR201092: reaction in the MetaNetX namespace

Reaction: 2-oxosuccinamate + L-serine = L-asparagine + 3-hydroxypyruvate
Mass and charge balanced.
Compounds:
- 2-oxosuccinamate (MNXM1091726; chebi:57735), C4H4NO4, charge -1, SMILES NC(=O)CC(=O)C(=O)[O-]
- L-serine (MNXM737787; chebi:33384), C3H7NO3, charge 0, SMILES [NH3+][C@@H](CO)C(=O)[O-]
- L-asparagine (MNXM1107821; chebi:58048), C4H8N2O3, charge 0, SMILES NC(=O)C[C@H]([NH3+])C(=O)[O-]
- 3-hydroxypyruvate (MNXM392; chebi:17180), C3H3O4, charge -1, SMILES O=C([O-])C(=O)CO

The same reaction in each source database:
- Rhea 68380: 3-hydroxypyruvate + L-asparagine = 2-oxosuccinamate + L-serine
